# ILR3 regulon

Organism: Arabidopsis thaliana
Source: AGRIS AtRegNet

Targets (22):
- MYB52 (AT1G17950), myb domain protein 52: direct, Taylor-Teeples et al. 2014, PMID 25533953
- RIC2 (AT1G27380), ROP-interactive CRIB motif-containing protein 2: direct, Taylor-Teeples et al. 2014, PMID 25533953
- GUT2 (AT1G27440), Exostosin family protein: direct, Taylor-Teeples et al. 2014, PMID 25533953
- BGLU46 (AT1G61820), beta glucosidase 46: direct, Taylor-Teeples et al. 2014, PMID 25533953
- KNAT7 (AT1G62990), homeobox knotted-like protein: direct, Taylor-Teeples et al. 2014, PMID 25533953
- C4H (AT2G30490), cinnamate-4-hydroxylase: direct, Taylor-Teeples et al. 2014, PMID 25533953
- IRX9 (AT2G37090), Nucleotide-diphospho-sugar transferases superfamily protein: direct, Taylor-Teeples et al. 2014, PMID 25533953
- CYP98A3 (AT2G40890), cytochrome P450, family 98, subfamily A, polypeptide 3: direct, PMID 25533953
- MYB83 (AT3G08500), myb domain protein 83: direct, Taylor-Teeples et al. 2014, PMID 25533953
- ATCAD4 (AT3G19450), GroES-like zinc-binding alcohol dehydrogenase family protein: direct, Taylor-Teeples et al. 2014, PMID 25533953
- AT3G23090, TPX2 (targeting protein for Xklp2) protein family: direct, Taylor-Teeples et al. 2014, PMID 25533953
- IRX1 (AT4G18780), cellulose synthase family protein: direct, Taylor-Teeples et al. 2014, PMID 25533953
- PGSIP3 (AT4G33330), plant glycogenin-like starch initiation protein 3: direct, Taylor-Teeples et al. 2014, PMID 25533953
- MYB46 (AT5G12870), myb domain protein 46: direct, Taylor-Teeples et al. 2014, PMID 25533953
- NAC083 (AT5G13180), NAC domain containing protein 83: direct, Taylor-Teeples et al. 2014, PMID 25533953
- IRX6 (AT5G15630), COBRA-like extracellular glycosyl-phosphatidyl inositol-anchored protein family: direct, Taylor-Teeples et al. 2014, PMID 25533953
- IRX3 (AT5G17420), Cellulose synthase family protein: direct, Taylor-Teeples et al. 2014, PMID 25533953
- CESA4 (AT5G44030), cellulose synthase A4: direct, Taylor-Teeples et al. 2014, PMID 25533953
- HCT (AT5G48930), hydroxycinnamoyl-CoA shikimate/quinate hydroxycinnamoyl transferase: direct, Taylor-Teeples et al. 2014, PMID 25533953
- LAC17 (AT5G60020), laccase 17: direct, Taylor-Teeples et al. 2014, PMID 25533953
- NAC101 (AT5G62380), NAC-domain protein 101: direct, Taylor-Teeples et al. 2014, PMID 25533953
- AT5G60720, electron transporter, putative (Protein of unknown function, DUF547): direct, Taylor-Teeples et al. 2014, PMID 25533953

Regulator gene: AT5G54680, basic helix-loop-helix (bHLH) DNA-binding superfamily protein
